Downstream signaling pathway of adiponectin
Adiponectin for the treatment of diabetic nephropathy. Jun Young Lee, et al. Korean J Intern Med. 2019 May;34(3):480-491. PMC6506734, Figure 1

Downstream signaling pathway of adiponectin. IR, insulin receptor; IRS, insulin receptor substrate; PI3K, phosphoinositide 3-kinase; APPL1, adaptor protein phosphotyrosine interacting with the PH domain and leucine zipper 1; CaMKKβ, Ca2+/calmodulin-dependent protein kinase kinase β; MAPK, mitogen-activated protein kinase; AMPK, 5’-adenosine monophosphate-activated protein kinase; PPARα, peroxisome proliferator-activated receptor α; SP1, sphingosine-1-phosphate.

Text mining of the figure suggests these Homo sapiens genes: APPL1, PPARA, SP1
